Possible Homo sapiens genes, matched automatically to the figure's text: LRP6, LRP5, APC, CTNNB1, CDH1, CD82, CCND1, RELA, CD151, MYC, MYB, CD36
Possible Mus musculus genes, matched automatically to the figure's text: Lrp6, Lrp5, Apc, Ctnnb1, Cdh1, Cd82, Ccnd1, Rela, Cd151, Myc, Myb, Cd36

Caption: Emerging evidence on the context-dependent crosstalk between tetraspanin CD151 and the Wnt signaling pathway in breast cancer. (A) Hypothetical molecular basis for the cooperative role of CD151/laminin-binding integrin complexes and the Wnt/ pathway in basal cell-origin breast cancer. (B) A working model for CD151-mediated suppression of the Wnt/β-catenin signaling, and associated changes in transcription factors Snail and Slug, cell-cell adhesion and EMT in luminal epithelial cell-origin breast cancer.
Paper: The Context-Dependent Impact of Integrin-Associated CD151 and Other Tetraspanins on Cancer Development and Progression: A Class of Versatile Mediators of Cellular Function and Signaling, Tumorigenesis and Metastasis. Sonia Erfani, et al. Cancers (Basel). 2021 May;13(9):2005. PMC8122392, F2
Pathway figure: Context-Dependent Impact of Integrin-Associated CD151 and Other Tetraspanins on Cancer Development and Progression: A Class of Versatile Mediators of Cellular Function and Signaling, Tumorigenesis and Metastasis
